SULT2A1
Organism: Homo sapiens

Complexes listed under this subunit:
DHEAsulfate_bySULT2A1: SULT2A1 x2 [CellChatDB, CellPhoneDB, PDB; PDB:1efh, PDB:3f3y, PDB:4ifb]